ethylenediaminetetraacetate,FMNH2:O2 oxidoreductase (glyoxylate-forming)
KEGG reaction R11456

Equation
EDTA + 2 Reduced FMN + 2 Oxygen <=> Ethylenediamine-N,N'-diacetic acid + 2 Glyoxylate + 2 FMN + 2 H2O

Compounds
H2O (C00001, H2O)
Oxygen (C00007, O2)
Glyoxylate (C00048, C2H2O3)
FMN (C00061, C17H21N4O9P)
EDTA (C00284, C10H16N2O8)
Reduced FMN (C01847, C17H23N4O9P)
Ethylenediamine-N,N'-diacetic acid (C21397, C6H12N2O4)

Substrate-product pairs
EDTA / Ethylenediamine-N,N'-diacetic acid (RC03441)

Enzymes
ethylenediaminetetraacetate monooxygenase (EC 1.14.14.33)

Comment
two-step reaction (see R11454+R11455)

Cross-references
RHEA: 40990
